Relations of Homo sapiens NAD(1-) in Recon X, through Pathway Commons
Pathway Commons derived these pairs by rule from the database's reactions. Any PMIDs belong to those reactions, and may not test the pair.

NAD(1-) is produced from FAD [PMID 10620517]; NMN(-) [PMID 11027696, 11248244, 12574164].
NAD(1-) is used to produce ADP; ADP-D-ribose(2-) [PMID 8382685, 8394137, 8527488, 10331643, 11866528, 16690024 and 2 more]; ATP(4-); FAD [PMID 10620517]; NADP(3-) [PMID 2005110, 8616157, 10673423, 11594753, 23212377, 24847004 and 2 more]; NMN(-) [PMID 1637327, 2129526, 21933152]; nicotinamide [PMID 8382685, 8394137, 8527488, 10331643, 11866528, 16690024 and 2 more]; proton.
NAD(1-) reacts with ATP(4-) [PMID 11594753, 23212377, 24847004]; Diphosphate; FADH2(2-) [PMID 10620517]; water [PMID 1637327, 2129526, 8382685, 8394137, 8527488, 10331643 and 5 more].